kiss1ra (ZFIN:ZDB-GENE-070912-521)
Organism: Danio rerio
Type: Gene Ontology causal activity model

Annotated activities:
- kiss1ra has neuropeptide receptor activity [PMID 22499582]
Other statements:
- kiss1ra (located in cell surface) [PMID 22499582]
- kiss1ra (located in cytoplasm) [PMID 22499582]